MNXR199896: reaction in the MetaNetX namespace

Reaction: (S)-malate (MNXM1107192) + 2 H(+) (MNXM1) + NADPH (MNXM738702) = (2R)-2-hydroxy-4-oxobutanoate (MNXM1559802) + NADP(+) (MNXM5) + H2O (WATER)
Mass and charge balanced.
Compounds:
- (S)-malate (MNXM1107192; chebi:15589), C4H4O5, charge -2, SMILES O=C([O-])C[C@H](O)C(=O)[O-]
- H(+) (MNXM1; mnx:PROTON), H, charge 1, SMILES [H+]
- NADPH (MNXM738702; chebi:57783), C21H26N7O17P3, charge -4, SMILES NC(=O)C1=CN([C@@H]2O[C@H](COP(=O)([O-])OP(=O)([O-])OC[C@H]3O[C@@H](N4C=NC5=C4N=CN=C5N)[C@H](OP(=O)([O-])[O-])[C@@H]3O)[C@@H](O)[C@H]2O)C=CC1
- (2R)-2-hydroxy-4-oxobutanoate (MNXM1559802; metacycM:CPD-25707), C4H5O4, charge -1, SMILES O=CC[C@@H](O)C(=O)[O-]
- NADP(+) (MNXM5; chebi:58349), C21H25N7O17P3, charge -3, SMILES NC(=O)C1=CC=C[N+]([C@@H]2O[C@H](COP(=O)([O-])OP(=O)([O-])OC[C@H]3O[C@@H](N4C=NC5=C4N=CN=C5N)[C@H](OP(=O)([O-])[O-])[C@@H]3O)[C@@H](O)[C@H]2O)=C1
- H2O (WATER; mnx:WATER), H2O, charge 0, SMILES [H]O[H]
EC numbers: 1.2.1

The same reaction in each source database:
- MetaCyc RXN-23224: (2R)-2-hydroxy-4-oxobutanoate + NADP+ + H2O <= (S)-malate + NADPH + 2 H+
